ABCB10: pathway-derived functional interactions
Reactome functional interaction network. Organism: Homo sapiens.

- ABCB10 is acted on by [expression control] GATA1, GATA2, TAL1.